A drug

Properties:
* Type: Monoclonal antibody

Efficacy:
* Antiviral, Anti-RS virus humanized antibody

Diseases:
* Respiratory syncytial virus infection

Targets:
* RSV F protein

This drug is Palivizumab (USAN/INN).
KEGG drug D02737
Also called: Palivizumab (genetical recombination) (JAN); Synagis (TN)

Classification:
* Anatomical Therapeutic Chemical (ATC) classification > J ANTIINFECTIVES FOR SYSTEMIC USE > J06 IMMUNE SERA AND IMMUNOGLOBULINS > J06B IMMUNOGLOBULINS > J06BD Antiviral monoclonal antibodies > J06BD01 Palivizumab
* USP drug classification > Respiratory Tract/Pulmonary Agents > Respiratory Tract Agents, Other > Immunomodulators > Palivizumab
* Therapeutic category of drugs in Japan > 6  Agents against pathologic organisms and parasites > 62  Chemotherapeutics > 625  Antivirals > 6250  Antivirals
* Antimicrobials > Antivirals > Entry, fusion or uncoating inhibitor > RSV F protein
* Antimicrobials abbreviations > Antivirals > Entry, fusion or uncoating inhibitor > RSV F protein
* New drug approvals in Europe [br08329.html] > European public assessment reports (EPAR) authorised medicine
* New drug approvals in Japan [br08318.html] > Drugs with new active ingredients

Comment:
* Therapeutic category: 6250
* ATC code: J06BD01
* Product: D02737<JP/US>

Cross-references:
* CAS: 188039-54-5
* PubChem: 47205815
* » Japanese version   » Back
